Candidate Homo sapiens genes, from OCR of the figure and alias matching: ATG5, MAVS, IRF7, IRF3

Caption: Schematic diagram of proposed mechanisms underlying the regulation of innate immune response by influenza virus H5N1/HM M2 protein. Proton channel activity of M2 protein was essential for the increase of Ca2+ entry into cytoplasm from extracellular with a subsequent elevation in ROS production. On one hand, the increase level of ROS directly or indirectly led to the activation of ATG5 and inhibition of AKT and MTOR activity through the PI3K-AKT-MTOR pathway, thereby triggering M2-induced autophagy process. One the other hand, M2 protein anchored to the mitochondria, increased the mitochondrial number and accelerated the mitochondria fusion, which resulted in increasing ROS-dependent MAVS aggregations. The MAVS aggregates can be packed into the autophagosome and be degraded by the lysosomal enzyme in the process of autolysosome formation. LC3B and ATG5 interact with MAVS in this process, thereby attenuating MAVS-mediated antiviral signaling pathway. However, M2 physically interacted with MAVS and sequestered the MAVS-ATG5 and MAVS-LC3B complexes formation, thus leading to the release of MAVS aggregates from the ATG5-MAVS and LC3B-MAVS complexes. Furthermore, M2 protein inhibited the autolysosome formation, which suppressed the MAVS aggregates degradation. The released MAVS aggregates from ATG5-MAVS and LC3B-MAVS complexes in turn participated in the MAVS-mediated innate immune response, which resulted in subsequent amplification of IFN and inflammatory cytokine signaling by RLR signaling.
Paper: Influenza M2 protein regulates MAVS-mediated signaling pathway through interacting with MAVS and increasing ROS production. Ruifang Wang, et al. Autophagy. 2019;15(7):1163-1181. PMC6613841, F8
Pathway figure: Proposed mechanisms underlying the regulation of innate immune response by influenza virus H5N1/HM M2 protein
